Organism: Polaromonas sp. (strain JS666 / ATCC BAA-500)

Sub-pathway: dUMP from dCTP (dUTP route)
Step 1 of 2: dCTP deaminase, gene dcd (Bpro_1505), UniProt Q12DD9, EC 3.5.4.13
  dCTP + H2O + H(+) = dUTP + NH4(+) [RHEA:22680]
  Evidence for the pathway: by sequence model

Pathway: dUMP biosynthesis (pyrimidine metabolism) in Polaromonas sp. (strain JS666 / ATCC BAA-500).
